D-aminoacyl-tRNA deacylase
Rhea reaction RHEA:13953 (part 3 of 3)

Enzyme classification: EC 3.1.1.96, D-aminoacyl-tRNA deacylase
Equation: a D-aminoacyl-tRNA + H2O = a tRNA + a D-alpha-amino acid + H(+)
Participants:
- a D-aminoacyl-tRNA: GENERIC:10124; reactive part O-adenylyl-D-amino acid group (CHEBI:79333)
- H2O [water]: CHEBI:15377; formula H2O, charge 0; SMILES O
- a tRNA: GENERIC:10123; reactive part AMP 3'-end residue (CHEBI:78442)
- a D-alpha-amino acid [D-α-amino acid zwitterion]: CHEBI:59871; formula C2H4NO2R, charge 0; SMILES *[C@@H]([NH3+])C(=O)[O-]
- H(+) [hydron]: CHEBI:15378; formula H, charge 1; SMILES [H+]
Reaction SMILES (left to right): *[C@@H]([NH3+])C(=O)O[C@H]1[C@@H](O)[C@H](N2C=NC3=C2N=CN=C3N)O[C@@H]1COP(*)(=O)[O-].[H]O[H]>>*P(=O)([O-])OC[C@H]1O[C@@H](N2C=NC3=C(N)N=CN=C32)[C@H](O)[C@@H]1O.*[C@@H]([NH3+])C(=O)[O-].[H+]
Status: approved, chemically balanced.
Gene Ontology function: GO:0051499 D-aminoacyl-tRNA deacylase activity
Cross-references: EcoCyc RXN-15041; MetaCyc RXN-15041
General form of 4 reaction(s):
- D-tyrosyl-tRNA(Tyr) + H2O = D-tyrosine + tRNA(Tyr) (RHEA:25347)
- D-phenylalanyl-tRNA(Phe) + H2O = tRNA(Phe) + D-phenylalanine + H(+) (RHEA:69791)
- D-aspartyl-tRNA(Asp) + H2O = tRNA(Asp) + D-aspartate + H(+) (RHEA:69795)
- D-tryptophanyl-tRNA(Trp) + H2O = tRNA(Trp) + D-tryptophan (RHEA:69799)

- Pseudomonas fluorescens (strain SBW25): dtd, D-aminoacyl-tRNA deacylase (C3K814; by sequence model)
- Pseudomonas paraeruginosa (strain DSM 24068 / PA7) (Pseudomonas aeruginosa (strain PA7)): dtd, D-aminoacyl-tRNA deacylase (A6VDK2; by sequence model)
- Pseudomonas putida (strain ATCC 47054 / DSM 6125 / CFBP 8728 / NCIMB 11950 / KT2440): dtd, D-aminoacyl-tRNA deacylase (Q88D02; by sequence model)
- Pseudomonas putida (strain ATCC 700007 / DSM 6899 / JCM 31910 / BCRC 17059 / LMG 24140 / F1): dtd, D-aminoacyl-tRNA deacylase (A5WA61; by sequence model)
- Pseudomonas putida (strain GB-1): dtd, D-aminoacyl-tRNA deacylase (B0KM52; by sequence model)
- Pseudomonas putida (strain W619): dtd, D-aminoacyl-tRNA deacylase (B1J2R2; by sequence model)
- Pseudomonas savastanoi pv. phaseolicola (strain 1448A / Race 6) (Pseudomonas syringae pv. phaseolicola (strain 1448A / Race 6)): dtd, D-aminoacyl-tRNA deacylase (Q48PK8; by sequence model)
- Pseudomonas syringae pv. syringae (strain B728a): dtd, D-aminoacyl-tRNA deacylase (Q4ZZH6; by sequence model)
- Pseudomonas syringae pv. tomato (strain ATCC BAA-871 / DC3000): dtd, D-aminoacyl-tRNA deacylase (Q87UX9; by sequence model)
- Psychrobacter arcticus (strain DSM 17307 / VKM B-2377 / 273-4): dtd, D-aminoacyl-tRNA deacylase (Q4FQD6; by sequence model)
- Psychrobacter cryohalolentis (strain ATCC BAA-1226 / DSM 17306 / VKM B-2378 / K5): dtd, D-aminoacyl-tRNA deacylase (Q1Q8K9; by sequence model)
- Psychrobacter sp. (strain PRwf-1): dtd, D-aminoacyl-tRNA deacylase (A5WH93; by sequence model)
- Psychromonas ingrahamii (strain DSM 17664 / CCUG 51855 / 37): dtd, D-aminoacyl-tRNA deacylase (A1T099; by sequence model)
- Pyrobaculum aerophilum (strain ATCC 51768 / DSM 7523 / JCM 9630 / CIP 104966 / NBRC 100827 / IM2): dtdA, D-aminoacyl-tRNA deacylase (Q8ZVE0; by sequence model)
- Pyrobaculum arsenaticum (strain DSM 13514 / JCM 11321 / PZ6): dtdA, D-aminoacyl-tRNA deacylase (A4WL31; by sequence model)
- Pyrobaculum calidifontis (strain DSM 21063 / JCM 11548 / VA1): dtdA, D-aminoacyl-tRNA deacylase (A3MWS2; by sequence model)
- Pyrobaculum islandicum (strain DSM 4184 / JCM 9189 / GEO3): dtdA, D-aminoacyl-tRNA deacylase (A1RS86; by sequence model)
- Pyrobaculum neutrophilum (strain DSM 2338 / JCM 9278 / NBRC 100436 / V24Sta) (Thermoproteus neutrophilus): dtdA, D-aminoacyl-tRNA deacylase (B1Y9H2; by sequence model)
- Pyrococcus furiosus (strain ATCC 43587 / DSM 3638 / JCM 8422 / Vc1): dtdA, D-aminoacyl-tRNA deacylase (P58852; by sequence model)
- Pyrococcus horikoshii (strain ATCC 700860 / DSM 12428 / JCM 9974 / NBRC 100139 / OT-3): dtdA, D-aminoacyl-tRNA deacylase (O57774; by sequence model)
- Ralstonia nicotianae (strain ATCC BAA-1114 / GMI1000) (Ralstonia solanacearum): dtd, D-aminoacyl-tRNA deacylase (Q8Y239; by sequence model)
- Rhodococcus jostii (strain RHA1): dtd, D-aminoacyl-tRNA deacylase (Q0S3F3; by sequence model)
- Rhodococcus opacus (strain B4): dtd, D-aminoacyl-tRNA deacylase (C1B035; by sequence model)
- Rhodopirellula baltica (strain DSM 10527 / NCIMB 13988 / SH1): dtd, D-aminoacyl-tRNA deacylase (Q7UFW2; by sequence model)
- Rippkaea orientalis (strain PCC 8801 / RF-1) (Cyanothece sp. (strain PCC 8801)): dtd, D-aminoacyl-tRNA deacylase (B7K3F6; by sequence model)
- Roseiflexus castenholzii (strain DSM 13941 / HLO8): dtd, D-aminoacyl-tRNA deacylase (A7NLC3; by sequence model)
- Roseiflexus sp. (strain RS-1): dtd, D-aminoacyl-tRNA deacylase (A5UW19; by sequence model)
- Roseobacter denitrificans (strain ATCC 33942 / OCh 114) (Erythrobacter sp. (strain OCh 114)) (Roseobacter denitrificans): dtd, D-aminoacyl-tRNA deacylase (Q168K5; by sequence model)
- Rubrobacter xylanophilus (strain DSM 9941 / JCM 11954 / NBRC 16129 / PRD-1): dtd, D-aminoacyl-tRNA deacylase (Q1ATQ8; by sequence model)
- Ruegeria pomeroyi (strain ATCC 700808 / DSM 15171 / DSS-3) (Silicibacter pomeroyi): dtd, D-aminoacyl-tRNA deacylase (Q5LP58; by sequence model)
- Ruegeria sp. (strain TM1040) (Silicibacter sp.): dtd, D-aminoacyl-tRNA deacylase (Q1GFL4; by sequence model)
- Ruminiclostridium cellulolyticum (strain ATCC 35319 / DSM 5812 / JCM 6584 / H10) (Clostridium cellulolyticum): dtd, D-aminoacyl-tRNA deacylase (B8I3F5; by sequence model)
- Saccharolobus islandicus (strain L.S.2.15 / Lassen #1) (Sulfolobus islandicus): dtdA, D-aminoacyl-tRNA deacylase (C3MJC8; by sequence model)
- Saccharolobus islandicus (strain M.14.25 / Kamchatka #1) (Sulfolobus islandicus): dtdA, D-aminoacyl-tRNA deacylase (C3MTR0; by sequence model)
- Saccharolobus islandicus (strain M.16.27) (Sulfolobus islandicus): dtdA, D-aminoacyl-tRNA deacylase (C3N0C0; by sequence model)
- Saccharolobus islandicus (strain M.16.4 / Kamchatka #3) (Sulfolobus islandicus): dtdA, D-aminoacyl-tRNA deacylase (C4KJG8; by sequence model)
- Saccharolobus islandicus (strain Y.G.57.14 / Yellowstone #1) (Sulfolobus islandicus): dtdA, D-aminoacyl-tRNA deacylase (C3N7X8; by sequence model)
- Saccharolobus islandicus (strain Y.N.15.51 / Yellowstone #2) (Sulfolobus islandicus): dtdA, D-aminoacyl-tRNA deacylase (C3NJ84; by sequence model)
- Saccharomyces cerevisiae (strain ATCC 204508 / S288c) (Baker's yeast): DTD1, D-aminoacyl-tRNA deacylase (Q07648; curator inference; PMID:10766779)
- Saccharophagus degradans (strain 2-40 / ATCC 43961 / DSM 17024): dtd, D-aminoacyl-tRNA deacylase (Q21NB9; by sequence model)
- Salinibacter ruber (strain DSM 13855 / M31): dtd, D-aminoacyl-tRNA deacylase (Q2S3D4; by sequence model)
- Salmonella agona (strain SL483): dtd, D-aminoacyl-tRNA deacylase (B5F000; by sequence model)
- Salmonella arizonae (strain ATCC BAA-731 / CDC346-86 / RSK2980): dtd, D-aminoacyl-tRNA deacylase (A9MIA3; by sequence model)
- Salmonella choleraesuis (strain SC-B67): dtd, D-aminoacyl-tRNA deacylase (Q57HI8; by sequence model)
- Salmonella dublin (strain CT_02021853): dtd, D-aminoacyl-tRNA deacylase (B5FP17; by sequence model)
- Salmonella enteritidis PT4 (strain P125109): dtd, D-aminoacyl-tRNA deacylase (B5QWW2; by sequence model)
- Salmonella gallinarum (strain 287/91 / NCTC 13346): dtd, D-aminoacyl-tRNA deacylase (B5RFE5; by sequence model)
- Salmonella heidelberg (strain SL476): dtd, D-aminoacyl-tRNA deacylase (B4TBW0; by sequence model)
- Salmonella newport (strain SL254): dtd, D-aminoacyl-tRNA deacylase (B4SZX0; by sequence model)
- Salmonella paratyphi A (strain AKU_12601): dtd, D-aminoacyl-tRNA deacylase (B5BJ27; by sequence model)
- Salmonella paratyphi A (strain ATCC 9150 / SARB42): dtd, D-aminoacyl-tRNA deacylase (Q5PKE2; by sequence model)
- Salmonella paratyphi B (strain ATCC BAA-1250 / SPB7): dtd, D-aminoacyl-tRNA deacylase (A9MZA2; by sequence model)
- Salmonella paratyphi C (strain RKS4594): dtd, D-aminoacyl-tRNA deacylase (C0Q3J4; by sequence model)
- Salmonella schwarzengrund (strain CVM19633): dtd, D-aminoacyl-tRNA deacylase (B4TPN8; by sequence model)
- Salmonella typhi: dtd, D-aminoacyl-tRNA deacylase (P58532; by sequence model)
- Salmonella typhimurium (strain LT2 / SGSC1412 / ATCC 700720): dtd, D-aminoacyl-tRNA deacylase (P58533; by sequence model)
- Schizosaccharomyces pombe (strain 972 / ATCC 24843) (Fission yeast): dtd1, D-aminoacyl-tRNA deacylase (O14274; by similarity)
- Serratia proteamaculans (strain 568): dtd, D-aminoacyl-tRNA deacylase (A8GLH9; by sequence model)
- Shewanella amazonensis (strain ATCC BAA-1098 / SB2B): dtd, D-aminoacyl-tRNA deacylase (A1SB48; by sequence model)
- Shewanella baltica (strain OS155 / ATCC BAA-1091): dtd, D-aminoacyl-tRNA deacylase (A3CZD8; by sequence model)
- Shewanella baltica (strain OS185): dtd, D-aminoacyl-tRNA deacylase (A6WI48; by sequence model)
- Shewanella baltica (strain OS195): dtd, D-aminoacyl-tRNA deacylase (A9KXA7; by sequence model)
- Shewanella baltica (strain OS223): dtd, D-aminoacyl-tRNA deacylase (B8E4B8; by sequence model)
- Shewanella denitrificans (strain OS217 / ATCC BAA-1090 / DSM 15013): dtd, D-aminoacyl-tRNA deacylase (Q12IK4; by sequence model)
- Shewanella frigidimarina (strain NCIMB 400): dtd, D-aminoacyl-tRNA deacylase (Q088X0; by sequence model)
- Shewanella halifaxensis (strain HAW-EB4): dtd, D-aminoacyl-tRNA deacylase (B0TPR8; by sequence model)
- Shewanella loihica (strain ATCC BAA-1088 / PV-4): dtd, D-aminoacyl-tRNA deacylase (A3QIW0; by sequence model)
- Shewanella oneidensis (strain ATCC 700550 / JCM 31522 / CIP 106686 / LMG 19005 / NCIMB 14063 / MR-1): dtd, D-aminoacyl-tRNA deacylase (Q8E988; by sequence model)
- Shewanella pealeana (strain ATCC 700345 / ANG-SQ1): dtd, D-aminoacyl-tRNA deacylase (A8H9H9; by sequence model)
- Shewanella piezotolerans (strain WP3 / JCM 13877): dtd, D-aminoacyl-tRNA deacylase (B8CHJ7; by sequence model)
- Shewanella putrefaciens (strain CN-32 / ATCC BAA-453): dtd, D-aminoacyl-tRNA deacylase (A4Y2G8; by sequence model)
- Shewanella sediminis (strain HAW-EB3): dtd, D-aminoacyl-tRNA deacylase (A8FPZ5; by sequence model)
- Shewanella sp. (strain ANA-3): dtd, D-aminoacyl-tRNA deacylase (A0KRY8; by sequence model)
- Shewanella sp. (strain MR-4): dtd, D-aminoacyl-tRNA deacylase (Q0HNG8; by sequence model)
- Shewanella sp. (strain MR-7): dtd, D-aminoacyl-tRNA deacylase (Q0HQC0; by sequence model)
- Shewanella sp. (strain W3-18-1): dtd, D-aminoacyl-tRNA deacylase (A1REM9; by sequence model)
- Shewanella woodyi (strain ATCC 51908 / MS32): dtd, D-aminoacyl-tRNA deacylase (B1KLY5; by sequence model)
- Shigella boydii serotype 18 (strain CDC 3083-94 / BS512): dtd, D-aminoacyl-tRNA deacylase (B2TVN1; by sequence model)
- Shigella boydii serotype 4 (strain Sb227): dtd, D-aminoacyl-tRNA deacylase (Q31UA6; by sequence model)
- Shigella dysenteriae serotype 1 (strain Sd197): dtd, D-aminoacyl-tRNA deacylase (Q32A57; by sequence model)
- Shigella flexneri: dtd, D-aminoacyl-tRNA deacylase (P0A6M7; by sequence model)
- Shigella flexneri serotype 5b (strain 8401): dtd, Probable D-aminoacyl-tRNA deacylase (Q0SZ73; by sequence model)
- Shigella sonnei (strain Ss046): dtd, D-aminoacyl-tRNA deacylase (Q3YV89; by sequence model)
- Shouchella clausii (strain KSM-K16) (Alkalihalobacillus clausii): dtd, D-aminoacyl-tRNA deacylase (Q5WHP9; by sequence model)
- Sodalis glossinidius (strain morsitans): dtd, D-aminoacyl-tRNA deacylase (Q2NQS5; by sequence model)
- Solibacter usitatus (strain Ellin6076): dtd, D-aminoacyl-tRNA deacylase (Q01RT2; by sequence model)
- Solidesulfovibrio magneticus (strain ATCC 700980 / DSM 13731 / RS-1) (Desulfovibrio magneticus): dtd, D-aminoacyl-tRNA deacylase (C4XMR7; by sequence model)
- Sorangium cellulosum (strain So ce56) (Polyangium cellulosum (strain So ce56)): dtd, D-aminoacyl-tRNA deacylase (A9GKM6; by sequence model)
- Staphylococcus aureus: dtd, D-aminoacyl-tRNA deacylase (P0A028; by sequence model)
- Staphylococcus aureus (strain COL): dtd, D-aminoacyl-tRNA deacylase (Q5HFD0; by sequence model)
- Staphylococcus aureus (strain JH1): dtd, D-aminoacyl-tRNA deacylase (A6U2A1; by sequence model)
- Staphylococcus aureus (strain JH9): dtd, D-aminoacyl-tRNA deacylase (A5ITF7; by sequence model)
- Staphylococcus aureus (strain MRSA252): dtd, D-aminoacyl-tRNA deacylase (Q6GG71; by sequence model)
- Staphylococcus aureus (strain MSSA476): dtd, D-aminoacyl-tRNA deacylase (Q6G8T6; by sequence model)
- Staphylococcus aureus (strain MW2): dtd, D-aminoacyl-tRNA deacylase (P0A027; by sequence model)
- Staphylococcus aureus (strain Mu3 / ATCC 700698): dtd, D-aminoacyl-tRNA deacylase (A7X347; by sequence model)
- Staphylococcus aureus (strain Mu50 / ATCC 700699): dtd, D-aminoacyl-tRNA deacylase (P0A025; by sequence model)
- Staphylococcus aureus (strain N315): dtd, D-aminoacyl-tRNA deacylase (P0A026; by sequence model)
- Staphylococcus aureus (strain NCTC 8325 / PS 47): dtd, D-aminoacyl-tRNA deacylase (Q2FXU2; by sequence model)
- Staphylococcus aureus (strain Newman): dtd, D-aminoacyl-tRNA deacylase (A6QHH5; by sequence model)
- Staphylococcus aureus (strain USA300 / TCH1516): dtd, D-aminoacyl-tRNA deacylase (A8Z2G0; by sequence model)
- Staphylococcus aureus (strain USA300): dtd, D-aminoacyl-tRNA deacylase (Q2FG94; by sequence model)
- Staphylococcus aureus (strain bovine RF122 / ET3-1): dtd, D-aminoacyl-tRNA deacylase (Q2YT97; by sequence model)
- Staphylococcus carnosus (strain TM300): dtd, D-aminoacyl-tRNA deacylase (B9DNG1; by sequence model)
- Staphylococcus epidermidis (strain ATCC 12228 / FDA PCI 1200): dtd, D-aminoacyl-tRNA deacylase (Q8CP01; by sequence model)
- Staphylococcus epidermidis (strain ATCC 35984 / DSM 28319 / BCRC 17069 / CCUG 31568 / BM 3577 / RP62A): dtd, D-aminoacyl-tRNA deacylase (Q5HNR9; by sequence model)
- Staphylococcus haemolyticus (strain JCSC1435): dtd, D-aminoacyl-tRNA deacylase (Q4L6X8; by sequence model)
- Staphylococcus saprophyticus subsp. saprophyticus (strain ATCC 15305 / DSM 20229 / NCIMB 8711 / NCTC 7292 / S-41): dtd, D-aminoacyl-tRNA deacylase (Q49Y71; by sequence model)
- Staphylothermus marinus (strain ATCC 43588 / DSM 3639 / JCM 9404 / F1): dtdA, D-aminoacyl-tRNA deacylase (A3DLP6; by sequence model)
- Stenotrophomonas maltophilia (strain K279a): dtd, D-aminoacyl-tRNA deacylase (B2FIQ2; by sequence model)
- Stenotrophomonas maltophilia (strain R551-3): dtd, D-aminoacyl-tRNA deacylase (B4SKG5; by sequence model)
- Streptococcus agalactiae serotype III (strain NEM316): dtd, D-aminoacyl-tRNA deacylase (P63997; by sequence model)
- Streptococcus agalactiae serotype Ia (strain ATCC 27591 / A909 / CDC SS700): dtd, D-aminoacyl-tRNA deacylase (Q3JZ09; by sequence model)
- Streptococcus agalactiae serotype V (strain ATCC BAA-611 / 2603 V/R): dtd, D-aminoacyl-tRNA deacylase (P63998; by sequence model)
- Streptococcus dysgalactiae subsp. equisimilis (Streptococcus equisimilis): dtd, D-aminoacyl-tRNA deacylase (Q54088; by sequence model)
- Streptococcus equi subsp. equi (strain 4047): dtd, D-aminoacyl-tRNA deacylase (C0M9F6; by sequence model)
- Streptococcus equi subsp. zooepidemicus (strain H70): dtd, D-aminoacyl-tRNA deacylase (C0MF91; by sequence model)
- Streptococcus equi subsp. zooepidemicus (strain MGCS10565): dtd, D-aminoacyl-tRNA deacylase (B4U592; by sequence model)
- Streptococcus gordonii (strain Challis / ATCC 35105 / BCRC 15272 / CH1 / DL1 / V288): dtd, D-aminoacyl-tRNA deacylase (A8AZ80; by sequence model)
- Streptococcus mutans serotype c (strain ATCC 700610 / UA159): dtd, D-aminoacyl-tRNA deacylase (Q8DS08; by sequence model)
- Streptococcus pneumoniae (strain 70585): dtd, D-aminoacyl-tRNA deacylase (C1C8N4; by sequence model)
- Streptococcus pneumoniae (strain ATCC 700669 / Spain 23F-1): dtd, D-aminoacyl-tRNA deacylase (B8ZM41; by sequence model)
- Streptococcus pneumoniae (strain ATCC BAA-255 / R6): dtd, D-aminoacyl-tRNA deacylase (Q8DNX2; by sequence model)
- Streptococcus pneumoniae (strain CGSP14): dtd, D-aminoacyl-tRNA deacylase (B2IRP8; by sequence model)
- Streptococcus pneumoniae (strain Hungary19A-6): dtd, D-aminoacyl-tRNA deacylase (B1I710; by sequence model)
- Streptococcus pneumoniae (strain JJA): dtd, D-aminoacyl-tRNA deacylase (C1CFL4; by sequence model)
- Streptococcus pneumoniae (strain P1031): dtd, D-aminoacyl-tRNA deacylase (C1CLY4; by sequence model)
- Streptococcus pneumoniae (strain Taiwan19F-14): dtd, D-aminoacyl-tRNA deacylase (C1CSR0; by sequence model)
- Streptococcus pneumoniae serotype 19F (strain G54): dtd, D-aminoacyl-tRNA deacylase (B5E6S0; by sequence model)
- Streptococcus pneumoniae serotype 2 (strain D39 / NCTC 7466): dtd, D-aminoacyl-tRNA deacylase (Q04JC5; by sequence model)
- Streptococcus pneumoniae serotype 4 (strain ATCC BAA-334 / TIGR4): dtd, D-aminoacyl-tRNA deacylase (Q97PH3; by sequence model)
- Streptococcus pyogenes serotype M1: dtd, D-aminoacyl-tRNA deacylase (P63999; by sequence model)
- Streptococcus pyogenes serotype M12 (strain MGAS9429): dtd, D-aminoacyl-tRNA deacylase (Q1JJU8; by sequence model)
- Streptococcus pyogenes serotype M18 (strain MGAS8232): dtd, D-aminoacyl-tRNA deacylase (P64001; by sequence model)
- Streptococcus pyogenes serotype M2 (strain MGAS10270): dtd, D-aminoacyl-tRNA deacylase (Q1JEU0; by sequence model)
- Streptococcus pyogenes serotype M28 (strain MGAS6180): dtd, D-aminoacyl-tRNA deacylase (Q48R77; by sequence model)
- Streptococcus pyogenes serotype M3 (strain ATCC BAA-595 / MGAS315): dtd, D-aminoacyl-tRNA deacylase (P0DA80; by sequence model)
- Streptococcus pyogenes serotype M3 (strain SSI-1): dtd, D-aminoacyl-tRNA deacylase (P0DA81; by sequence model)
- Streptococcus pyogenes serotype M4 (strain MGAS10750): dtd, D-aminoacyl-tRNA deacylase (Q1J4K7; by sequence model)
- Streptococcus pyogenes serotype M49 (strain NZ131): dtd, D-aminoacyl-tRNA deacylase (B5XIM6; by sequence model)
- Streptococcus pyogenes serotype M5 (strain Manfredo): dtd, D-aminoacyl-tRNA deacylase (A2RGJ5; by sequence model)
- Streptococcus pyogenes serotype M6 (strain ATCC BAA-946 / MGAS10394): dtd, D-aminoacyl-tRNA deacylase (Q5X9T5; by sequence model)
- Streptococcus sanguinis (strain SK36): dtd, D-aminoacyl-tRNA deacylase (A3CKK5; by sequence model)
- Streptococcus suis (strain 05ZYH33): dtd, D-aminoacyl-tRNA deacylase (A4VY70; by sequence model)
- Streptococcus suis (strain 98HAH33): dtd, D-aminoacyl-tRNA deacylase (A4W4G5; by sequence model)
- Streptococcus thermophilus (strain ATCC BAA-250 / LMG 18311): dtd, D-aminoacyl-tRNA deacylase (Q5M6B2; by sequence model)
- Streptococcus thermophilus (strain ATCC BAA-491 / LMD-9): dtd, D-aminoacyl-tRNA deacylase (Q03MP9; by sequence model)
- Streptococcus thermophilus (strain CNRZ 1066): dtd, D-aminoacyl-tRNA deacylase (Q5M1S1; by sequence model)
- Streptococcus uberis (strain ATCC BAA-854 / 0140J): dtd, D-aminoacyl-tRNA deacylase (B9DTB9; by sequence model)
- Streptomyces avermitilis (strain ATCC 31267 / DSM 46492 / JCM 5070 / NBRC 14893 / NCIMB 12804 / NRRL 8165 / MA-4680): dtd, D-aminoacyl-tRNA deacylase (Q82G71; by sequence model)
- Streptomyces coelicolor (strain ATCC BAA-471 / A3(2) / M145): dtd, D-aminoacyl-tRNA deacylase (Q9K4F6; by sequence model)
- Streptomyces griseus: dtd, D-aminoacyl-tRNA deacylase (Q54235; by sequence model)
- Streptomyces griseus subsp. griseus (strain JCM 4626 / CBS 651.72 / NBRC 13350 / KCC S-0626 / ISP 5235): dtd, D-aminoacyl-tRNA deacylase (B1VS48; by sequence model)
- Stutzerimonas stutzeri (strain A1501) (Pseudomonas stutzeri): dtd, D-aminoacyl-tRNA deacylase (A4VGD5; by sequence model)
- Sulfolobus acidocaldarius (strain ATCC 33909 / DSM 639 / JCM 8929 / NBRC 15157 / NCIMB 11770): dtdA, D-aminoacyl-tRNA deacylase (Q4JCK7; by sequence model)
- Sulfurihydrogenibium sp. (strain YO3AOP1): dtd, D-aminoacyl-tRNA deacylase (B2V7S8; by sequence model)
- Sulfurisphaera tokodaii (strain DSM 16993 / JCM 10545 / NBRC 100140 / 7) (Sulfolobus tokodaii): dtdA, D-aminoacyl-tRNA deacylase (Q96YQ2; by sequence model)
- Symbiobacterium thermophilum (strain DSM 24528 / JCM 14929 / IAM 14863 / T): dtd, D-aminoacyl-tRNA deacylase (Q67LN1; by sequence model)
- Syntrophobacter fumaroxidans (strain DSM 10017 / MPOB): dtd, D-aminoacyl-tRNA deacylase (A0LL48; by sequence model)
- Syntrophomonas wolfei subsp. wolfei (strain DSM 2245B / Goettingen): dtd, D-aminoacyl-tRNA deacylase (Q0AYS6; by sequence model)
- Syntrophotalea carbinolica (strain DSM 2380 / NBRC 103641 / GraBd1) (Pelobacter carbinolicus): dtd, D-aminoacyl-tRNA deacylase (Q3A002; by sequence model)
- Syntrophus aciditrophicus (strain SB): dtd, D-aminoacyl-tRNA deacylase (Q2LTS7; by sequence model)
- Teredinibacter turnerae (strain ATCC 39867 / T7901): dtd, D-aminoacyl-tRNA deacylase (C5BPU7; by sequence model)
- Thermoanaerobacter pseudethanolicus (strain ATCC 33223 / 39E) (Clostridium thermohydrosulfuricum): dtd, D-aminoacyl-tRNA deacylase (B0K971; by sequence model)
- Thermoanaerobacter sp. (strain X514): dtd, D-aminoacyl-tRNA deacylase (B0K0N1; by sequence model)
- Thermobifida fusca (strain YX): dtd, D-aminoacyl-tRNA deacylase (Q47KR7; by sequence model)
- Thermococcus gammatolerans (strain DSM 15229 / JCM 11827 / EJ3): dtdA, D-aminoacyl-tRNA deacylase (C5A422; by sequence model)
- Thermococcus kodakarensis (strain ATCC BAA-918 / JCM 12380 / KOD1) (Pyrococcus kodakaraensis (strain KOD1)): dtdA, D-aminoacyl-tRNA deacylase (Q5JH30; by sequence model)
- Thermococcus onnurineus (strain NA1): dtdA, D-aminoacyl-tRNA deacylase (B6YSX3; by sequence model)
- Thermodesulfovibrio yellowstonii (strain ATCC 51303 / DSM 11347 / YP87): dtd, D-aminoacyl-tRNA deacylase (B5YJ89; by sequence model)
- Thermomicrobium roseum (strain ATCC 27502 / DSM 5159 / P-2): dtd, D-aminoacyl-tRNA deacylase (B9L111; by sequence model)
- Thermoplasma acidophilum (strain ATCC 25905 / DSM 1728 / JCM 9062 / NBRC 15155 / AMRC-C165): dtdA, D-aminoacyl-tRNA deacylase (Q9HM47; by sequence model)
- Thermoplasma volcanium (strain ATCC 51530 / DSM 4299 / JCM 9571 / NBRC 15438 / GSS1): dtdA, D-aminoacyl-tRNA deacylase (Q97CM5; by sequence model)
- Thermosipho africanus (strain TCF52B): dtd, D-aminoacyl-tRNA deacylase (B7IDL6; by sequence model)
- Thermosipho melanesiensis (strain DSM 12029 / CIP 104789 / BI429): dtd, D-aminoacyl-tRNA deacylase (A6LML3; by sequence model)
- Thermotoga maritima (strain ATCC 43589 / DSM 3109 / JCM 10099 / NBRC 100826 / MSB8): dtd, D-aminoacyl-tRNA deacylase (Q9WZI9; by sequence model)
- Thermotoga neapolitana (strain ATCC 49049 / DSM 4359 / NBRC 107923 / NS-E): dtd, D-aminoacyl-tRNA deacylase (B9KAP7; by sequence model)
- Thermotoga petrophila (strain ATCC BAA-488 / DSM 13995 / JCM 10881 / RKU-1): dtd, D-aminoacyl-tRNA deacylase (A5IJ55; by sequence model)
- Thermotoga sp. (strain RQ2): dtd, D-aminoacyl-tRNA deacylase (B1L7X6; by sequence model)
- Thermus aquaticus: dtd, D-aminoacyl-tRNA deacylase (Q9KH11; by sequence model)
- Thermus thermophilus (strain ATCC 27634 / DSM 579 / HB8): dtd, D-aminoacyl-tRNA deacylase (Q5SJQ9; by sequence model)
- Thermus thermophilus (strain ATCC BAA-163 / DSM 7039 / HB27): dtd, D-aminoacyl-tRNA deacylase (Q72K35; by sequence model)
- Thioalkalivibrio sulfidiphilus (strain HL-EbGR7): dtd, D-aminoacyl-tRNA deacylase (B8GU25; by sequence model)
- Tolumonas auensis (strain DSM 9187 / NBRC 110442 / TA 4): dtd, D-aminoacyl-tRNA deacylase (C4L8J8; by sequence model)
- Trichlorobacter lovleyi (strain ATCC BAA-1151 / DSM 17278 / SZ) (Geobacter lovleyi): dtd, D-aminoacyl-tRNA deacylase (B3E9B8; by sequence model)
- Trichodesmium erythraeum (strain IMS101): dtd, D-aminoacyl-tRNA deacylase (Q119C3; by sequence model)
- Variovorax paradoxus (strain S110): dtd, D-aminoacyl-tRNA deacylase (C5CM14; by sequence model)
- Vibrio atlanticus (strain LGP32) (Vibrio splendidus (strain Mel32)): dtd, D-aminoacyl-tRNA deacylase (B7VHE8; by sequence model)
- Vibrio cholerae serotype O1 (strain ATCC 39315 / El Tor Inaba N16961): dtd, D-aminoacyl-tRNA deacylase (Q9KNJ7; by sequence model)
- Vibrio cholerae serotype O1 (strain ATCC 39541 / Classical Ogawa 395 / O395): dtd, D-aminoacyl-tRNA deacylase (A5F4Q7; by sequence model)
- Vibrio cholerae serotype O1 (strain M66-2): dtd, D-aminoacyl-tRNA deacylase (C3LSG8; by sequence model)
- Vibrio parahaemolyticus serotype O3:K6 (strain RIMD 2210633): dtd, D-aminoacyl-tRNA deacylase (Q87TE4; by sequence model)
- Vibrio vulnificus (strain CMCP6): dtd, D-aminoacyl-tRNA deacylase (Q8DDS3; by sequence model)
- Vibrio vulnificus (strain YJ016): dtd, D-aminoacyl-tRNA deacylase (Q7MQ06; by sequence model)
- Xanthomonas campestris pv. campestris (strain 8004): dtd, D-aminoacyl-tRNA deacylase (Q4UQ26; by sequence model)
- Xanthomonas campestris pv. campestris (strain ATCC 33913 / DSM 3586 / NCPPB 528 / LMG 568 / P 25): dtd, D-aminoacyl-tRNA deacylase (Q8P4H1; by sequence model)
- Xanthomonas citri pv. citri (strain 306): dtd, D-aminoacyl-tRNA deacylase (Q8PG32; by sequence model)
- Xanthomonas euvesicatoria pv. vesicatoria (strain 85-10) (Xanthomonas campestris pv. vesicatoria): dtd, D-aminoacyl-tRNA deacylase (Q3BNL9; by sequence model)
- Xanthomonas oryzae pv. oryzae (strain KACC10331 / KXO85): dtd, D-aminoacyl-tRNA deacylase (Q5H5B9; by sequence model)
- Xanthomonas oryzae pv. oryzae (strain MAFF 311018): dtd, D-aminoacyl-tRNA deacylase (Q2P814; by sequence model)
- Yarrowia lipolytica (strain CLIB 122 / E 150) (Yeast) (Candida lipolytica): DTD1, D-aminoacyl-tRNA deacylase (Q6C7S6; by similarity)
- Yersinia enterocolitica serotype O:8 / biotype 1B (strain NCTC 13174 / 8081): dtd, D-aminoacyl-tRNA deacylase (A1JHU4; by sequence model)
- Yersinia pestis: dtd, D-aminoacyl-tRNA deacylase (P58534; by sequence model)
- Yersinia pestis (strain Pestoides F): dtd, D-aminoacyl-tRNA deacylase (A4TSF7; by sequence model)
- Yersinia pestis bv. Antiqua (strain Angola): dtd, D-aminoacyl-tRNA deacylase (A9R655; by sequence model)
- Yersinia pestis bv. Antiqua (strain Antiqua): dtd, D-aminoacyl-tRNA deacylase (Q1C247; by sequence model)
- Yersinia pestis bv. Antiqua (strain Nepal516): dtd, D-aminoacyl-tRNA deacylase (Q1CN42; by sequence model)
- Yersinia pseudotuberculosis serotype I (strain IP32953): dtd, D-aminoacyl-tRNA deacylase (Q66GF4; by sequence model)
- Yersinia pseudotuberculosis serotype IB (strain PB1/+): dtd, D-aminoacyl-tRNA deacylase (B2JYL4; by sequence model)
- Yersinia pseudotuberculosis serotype O:1b (strain IP 31758): dtd, D-aminoacyl-tRNA deacylase (A7FCQ4; by sequence model)
- Yersinia pseudotuberculosis serotype O:3 (strain YPIII): dtd, D-aminoacyl-tRNA deacylase (B1JR03; by sequence model)

Literature: PMID:16844682, PMID:17251192, PMID:10918062
